quinoline 2-oxidoreductase
EC 1.3.99.17
Class: Oxidoreductases > Acting on the CH-CH group of donors > With unknown physiological acceptors
Systematic name: quinoline:acceptor 2-oxidoreductase (hydroxylating)

Reaction:
quinoline + acceptor + H2O = quinolin-2(1H)-one + reduced acceptor

Reactions in KEGG:
Quinoline + Acceptor + H2O <=> 2(1H)-Quinolinone + Reduced acceptor (R05152)

Substrates:
quinoline; acceptor; H2O

Products:
quinolin-2(1H)-one; reduced acceptor

Comment:
Quinolin-2-ol, quinolin-7-ol, quinolin-8-ol, 3-, 4- and 8-methylquinolines and 8-chloroquinoline are substrates. Iodonitrotetrazolium chloride can act as an electron acceptor.

History:
EC 1.3.99.17 created 1999

References:
Bauder R et al. Microbial metabolism of quinoline and related compounds. VII. Quinoline oxidoreductase from Pseudomonas putida: a molybdenum-containing enzyme. Biol Chem Hoppe Seyler 371:1137-44 (1990) PMID:2090161
Tshisuaka B et al. Quinoline oxidoreductase from Pseudomonas putida 86: an improved purification procedure and electron paramagnetic resonance spectroscopy. Biochemistry 32:12928-34 (1993) PMID:8251516
Peschke B and Lingens F. Microbial metabolism of quinoline and related compounds. XII. Isolation and characterization of the quinoline oxidoreductase from Rhodococcus spec. B1 compared with the quinoline oxidoreductase from Pseudomonas putida 86. Biol Chem Hoppe Seyler 372:1081-8 (1991) PMID:1789933
Schach S et al. Quinoline 2-oxidoreductase and 2-oxo-1,2-dihydroquinoline 5,6-dioxygenase from Comamonas testosteroni 63. The first two enzymes in quinoline and 3-methylquinoline degradation. Eur J Biochem 232:536-44 (1995) PMID:7556204
